Reaction: H2O + Thromboxane A2 <-> Thromboxane B2 (SABIO-RK)
Pathways: Arachidonic acid metabolism; Metabolic pathways
KEGG Reaction: R03878